Ccr7: innate immunity interactions
Curated in InnateDB. Organism: Mus musculus.

- Foxo1 physically associates with Ccr7 gene (physical association; Ccr7 DNA). chromatin immunoprecipitation assay, effector T cell, spleen, PMID 23932570